# Palustradienol <=> Palustradienal
KEGG reaction R09109

Equation
Palustradienol <=> Palustradienal

Compounds
Palustradienol (C18219, C20H32O)
Palustradienal (C18220, C20H30O)

Substrate-product pairs
Palustradienol / Palustradienal (RC00893)

Pathways
Diterpenoid biosynthesis (map00904)
Biosynthesis of secondary metabolites (map01110)

Enzymes
(EC 1.14.13.-)

Comment
incomplete reaction
